# dgkB to yeeC operon

Organism: Bacillus subtilis 168
Source: SubtiWiki

Genes in order:
1. dgkB (BSU_06720): diacylglycerol kinase
2. rlmCD (BSU_06730): rRNA methyltransferase
3. yefC (BSU_06750): unknown
4. yeeA
5. yeeB (BSU_06770): unknown
6. yeeC (BSU_06780): unknown
